MNXR180990: NAD(P)H:quinone oxidoreductase2 (misleading)

Reaction: beta-nicotinamide D-riboside + demethylphylloquinol = H(+) + demethylphylloquinone + 1-(beta-D-ribofuranosyl)-1,4-dihydronicotinamide
Mass and charge balanced.
Compounds:
- beta-nicotinamide D-riboside (MNXM1101283; chebi:15927), C11H15N2O5, charge 1, SMILES NC(=O)C1=C[N+]([C@@H]2O[C@H](CO)[C@@H](O)[C@H]2O)=CC=C1
- demethylphylloquinol (MNXM11334; chebi:87844), C30H46O2, charge 0, SMILES C/C(=C\CC1=CC(O)=C2C=CC=CC2=C1O)CCC[C@H](C)CCC[C@H](C)CCCC(C)C
- H(+) (MNXM1; mnx:PROTON), H, charge 1, SMILES [H+]
- demethylphylloquinone (MNXM35431; chebi:31087), C30H44O2, charge 0, SMILES C/C(=C\CC1=CC(=O)C2=C(C=CC=C2)C1=O)CCC[C@H](C)CCC[C@H](C)CCCC(C)C
- 1-(beta-D-ribofuranosyl)-1,4-dihydronicotinamide (MNXM6592; chebi:55458), C11H16N2O5, charge 0, SMILES NC(=O)C1=CN([C@@H]2O[C@H](CO)[C@@H](O)[C@H]2O)C=CC1
EC numbers: 1.10.99.2 (Transferred entry: 1.10.5.1)

The same reaction in each source database:
- ModelSEED rxn35611 (NAD(P)H:quinone oxidoreductase2 (misleading); 1-(beta-D-ribofuranosyl)-1,4-dihydronicotinamide:quinone oxidoreductase; 1.10.99.2-RXN.c.metaexp.CPD-12830_CPD-6947; N-ribosyldihydronicotinamide dehydrogenase (quinone); NAD(P)H:quinone oxidoreductase-2 (misleading); NQO2; NRH:quinone oxidoreductase 2; QR2; quinone reductase 2; ribosyldihydronicotinamide dehydrogenase (quinone)): H+ + Demethylphylloquinone + Reduced nicotinamide riboside = N-Ribosylnicotinamide + 3-phytyl-1,4-naphtoquinol
